Pathway figure: TV-EV-induced inflammatory cascade in host cells
Paper: Trichomonas vaginalis extracellular vesicles activate the NLRP3 inflammasome and TLR3-mediated inflammatory cascades in host cells. Ching-Yun Huang, et al. PLoS Pathog. 2025 Jun;21(6). PMC12157993, F10
Possible Homo sapiens genes, matched automatically to the figure's text: TLR3, NLRP3, MICB, TRAF3IP2, ECT, CXCL1

Caption: In THP-1 macrophages, TV-EVs activate the TLR3-mediated NF-κB/NLRP3 pathway, inducing the secretion of IL-8, MIP-1β, CXCL1, and IL-1β. In Ect, TV-EVs activate PI3K signaling to positively regulate the NF-κB, p38 MAPK, and ERK pathways, inducing the secretion of IL-6, IL-8, and CXCL1. Specifically, TV-EV-induced TLR3 overexpression in Ect upregulates PI3K and NF-κB pathways while downregulating the p38 MAPK and ERK pathways. Furthermore, proteomic analysis identifies that TV-EVs induce overexpression of MICB and TRAF3IP2 in Ect, which are positively regulated by TLR3. MICB enhances PI3K-mediated activation of the NF-κB and ERK pathways, while TRAF3IP2 activates PI3K signaling but suppresses the ERK pathway
